Receptor: Taar1
Organism: Mus musculus
Protein name: Trace amine-associated receptor 1

Ligands in cell-cell communication lists:
1. 3-Methoxytyramine: listed by MEBOCOST; metabolite receptor; PMID 22483291
2. Adcyap1 (Pituitary adenylate cyclase-activating polypeptide): listed by NicheNet v1; predicted
3. Adm (Pro-adrenomedullin): listed by NicheNet v1; predicted
4. Adm2 (Protein ADM2): listed by NicheNet v1; predicted
5. Avp (Vasopressin-neurophysin 2-copeptin): listed by NicheNet v1; predicted
6. Calca (Calcitonin gene-related peptide 1): listed by NicheNet v1; predicted
7. Calcb (Calcitonin gene-related peptide 2): listed by NicheNet v1; predicted
8. Cga (Glycoprotein hormones alpha chain): listed by NicheNet v1; predicted
9. Crh (Corticotropin-releasing hormone): listed by NicheNet v1; predicted
10. Fshb (Follitropin subunit beta): listed by NicheNet v1; predicted
11. Gcg (Pro-glucagon): listed by NicheNet v1; predicted
12. Ghrh (Somatoliberin): listed by NicheNet v1; predicted
13. Gip (Gastric inhibitory polypeptide): listed by NicheNet v1; predicted
14. Iapp (Islet amyloid polypeptide): listed by NicheNet v1; predicted
15. Insl3 (Insulin-like 3): listed by NicheNet v1; predicted
16. Lhb (Lutropin subunit beta): listed by NicheNet v1; predicted
17. Phenylethylamine: listed by MEBOCOST; metabolite receptor
18. Pomc (Pro-opiomelanocortin): listed by NicheNet v1; predicted
19. Pth (Parathyroid hormone): listed by NicheNet v1; predicted
20. Pthlh (Parathyroid hormone-related protein): listed by NicheNet v1; predicted
21. Rln1 (Prorelaxin 1): listed by NicheNet v1; predicted
22. Rln3 (Relaxin-3): listed by NicheNet v1; predicted
23. Sct (Secretin): listed by NicheNet v1; predicted
24. Tshb (Thyrotropin subunit beta): listed by NicheNet v1; predicted
25. Tyramine: listed by MEBOCOST; metabolite receptor
26. Vip (VIP peptides): listed by NicheNet v1; predicted